Pathway figure: Pathway for COMT‐induced estrogen metabolism
Paper: Sulforaphane‐induced metabolomic responses with epigenetic changes in estrogen receptor positive breast cancer cells. Shuyuan Cao, et al. FEBS Open Bio. 2018 Dec;8(12):2022-2034. PMC6275259, F5

Caption: Pathway for COMT‐induced estrogen metabolism. Estrone (E1) and estradiol (E2) are preferentially metabolized to form 4‐OHE 1 and 4‐OHE 2, respectively. COMT detoxifies 4‐OHE 1/2 to 4‐OCH 3E1/2. If the activity or expression of COMT is low, catechol estrogens are converted to estrogenic quinone metabolites, and then to DNA adducts, which will result in DNA mutation.
